Smallbone2013 - Yeast metabolic model with linlog rate law (BioModels BIOMD0000000471): Sphingolipid metabolism
Organism: Saccharomyces cerevisiae S288C
3 reactions.
The model assigns no subsystems; reactions are grouped by the KEGG pathway of their KEGG reaction, so a group may be only a fragment of its pathway.

1. serine palmitotransferase
   L-serine + palmitoyl-CoA <-> 3-ketosphinganine + CO2 + CoA  (cell)

2. 3-dehydrosphinganine reductase
   3-ketosphinganine + NADPH <-> NADP(+) + sphinganine  (cell)

3. phytosphingosine synthesis
   NADPH + oxygen + sphinganine <-> NADP(+) + phytosphingosine  (cell)